Pathway figure: Intricate Interplay between Cell Cycle Regulators and Autophagy in Cancer
Paper: The Intricate Interplay between Cell Cycle Regulators and Autophagy in Cancer. Dorian V. Ziegler, et al. Cancers (Basel). 2022 Jan;14(1):153. PMC8750274, F2
Text mining of the figure suggests these Homo sapiens genes: ATG5, CDK2, CDK5, CDK1, ULK1, TFEB, ATG13, ATG14, FLCN, TSC2, CDK4, CDK6, BNIP3, GABARAP, UVRAG, ATG9A, ATG12, MAP1LC3B
Text mining of the figure suggests these Mus musculus genes: Atg5, Cdk2, Cdk5, Cdk1, Ulk1, Tfeb, Atg13, Atg14, Flcn, Tsc2, Cdk4, Cdk6, Bnip3, Gabarap, Uvrag, Atg9a, Atg12, Map1lc3b

Caption: Regulation of autophagy by cell-cycle regulators. (a) Regulation of autophagy by cyclin-dependent kinase inhibitors (CKIs). Phosphorylation of p27KIP1 by the LKB/AMPK signaling pathway participates in the recruitment of LAMTOR1 to lysosome and the subsequent inhibition of mTORC1, resulting in autophagy induction; p27KIP1 is also pro-autophagic through CDK2 inhibition, while p21CIP1 is pro-autophagic through mechanisms involving LC3II interaction, ATG5 stabilization, and AMPK phosphorylation. P57KIP2 is anti-autophagic with unknown clear mechanisms. p16INK4A mediates autophagy through the RB-E2F axis. (b) Regulation of autophagy by cyclin-dependent kinase (CDKs). CDK1 phosphorylates multiple key autophagic players, including VPS34, p62, ULK1, ATG13, ATG14, and TFEB, in inhibiting global autophagy. CDK4 phosphorylates folliculin (FLCN) modulates mTOR recruitment at lysosomal surface. CDK4-6 can also phosphorylate TSC2 to inhibit the mTORC1 complex. CDK5 phopho-substrates include Endophilin B1 (EndoB1), Acinus (ACN), and RKIP promoting autophagy. (c) Regulation of autophagy by RB-E2F axis. E2F target loci include many autophagy-encoding genes, namely BNIP3, GABARAP, UVRAG, ULK1/ATG1, ATG5, ATG9A, ATG12, and MAP1LC3B.
